Relations of Homo sapiens CPXM1 in Comparative Toxicogenomics Database, through Pathway Commons

CPXM1 is affected by 2,2',5,5'-tetrachlorobiphenyl [PMID 36804509]; 2-methylcholine [PMID 21179406]; 5-fluorouracil [PMID 15205334]; S-(1,2-dichlorovinyl)-L-cysteine [PMID 35811015]; acrylamide [PMID 32763439]; all-trans-retinoic acid [PMID 33167477]; aristolochic acid A [PMID 33212167]; benzo[a]pyrene [PMID 27901495]; bisphenol A [PMID 27685785]; cisplatin [PMID 27594783]; cyclosporin A [PMID 27989131]; doxorubicin [PMID 15205334, 29803840]; lead(0) [PMID 28903495]; lipopolysaccharide [PMID 35811015]; sunitinib [PMID 31533062]; valproic acid [PMID 29154799].